Type: synthetic organic

Targets:
- 3-phosphoinositide dependent protein kinase 1 [PDPK1] (inhibitor, inhibition; pKi 5.3; human; PMID 20197390)
- AKT serine/threonine kinase 2 [AKT2] (inhibitor, inhibition; pKi 5.6; human; PMID 20197390)

Ligand: PHT-427